Type: protein
Organism: Homo sapiens

Targets:
- [this protein] up-regulates CDC25B by phosphorylation at Ser169. PMID 15908796
- [this protein] stabilizes EZH2 by phosphorylation at Ser220. PMID 31434700
- [this protein] up-regulates the activity of FOXM1 by phosphorylation. PMID 23404835
- [this protein] up-regulates the activity of MAP3K5 by phosphorylation. PMID 24185907
- [this protein] up-regulates [this protein] by phosphorylation at Ser171, Ser529, Thr398, Thr167, Ser356, Ser431, Ser391, Ser505, Thr539, Ser407, Thr494. PMID 16216881
- [this protein] up-regulates the activity of PTK2 by phosphorylation. PMID 24885567
- [this protein] up-regulates the activity of SQSTM1 by phosphorylation. PMID 29212029
- [this protein] down-regulates the activity of CDC25B by phosphorylation at Ser219. PMID 12400006
- [this protein] down-regulates the quantity of FOXO1 by phosphorylation. PMID 28938528
- [this protein] down-regulates the quantity of FOXO3 by phosphorylation. PMID 28938528
- [this protein] down-regulates the activity of PDPK1 by phosphorylation at Thr354. PMID 22544756

Regulator: MELK
Identifier: Q14680
Protein name: Maternal embryonic leucine zipper kinase